Abatacept, Golimumab, and Sarilumab as Selected Bio-Originator Disease-Modifying Antirheumatic Drugs with Diverse Mechanisms of Action in Their Current Use in Treatment
Abatacept, Golimumab, and Sarilumab as Selected Bio-Originator Disease-Modifying Antirheumatic Drugs with Diverse Mechanisms of Action in Their Current Use in Treatment. Piotr Kawczak, et al. J Clin Med. 2025 Mar;14(6). PMC11943273, F5

Mode of action of sarilumab according to [98], where IL-6—interleukin-6; MIL-6R—membrane-bound interleukin-6 receptor; SIL-6R—soluble interleukin-6 receptor; GP130—transmembrane glycol protein 130; JAK—Janus family tyrosine kinases; STAT—signal transducers and activators of transcription; SOCS-3—suppressors of cytokine signaling; P—phosphoryl group. Sarilumab selectively and strongly binds to a distinct site on IL-6R, including both its membrane-bound and soluble forms, effectively inhibiting both cis- and transactivation of IL-6 signaling. IL-6 interacts with its receptor and functions through both cis- and trans-signaling pathways. The fully functional IL-6 receptor consists of membrane-bound IL-6 receptor-α, which is associated with IL-6, and the signal-transducing GP130 molecule. In the classical (cis) signaling pathway, IL-6 attaches to MIL-6R, leading to the activation of GP130. This activation triggers the phosphorylation of JAK1, JAK2, and TYK2 (tyrosine kinase 2), which subsequently stimulate STAT1 and STAT3, ultimately driving the transcription of pro-inflammatory molecules. In the trans-signaling pathway, IL-6 binds to soluble IL-6R, forming a complex that can activate any cell expressing GP130. Under normal physiological conditions, a soluble form of GP130 acts as a regulator, preventing IL-6 trans-signaling while allowing cis-signaling to proceed

Possible Homo sapiens genes, matched automatically to the figure's text: IL6ST, LRPPRC, IL6, STAT3, JAK1, JAK2, JAK3, TYK2, SOCS3, CISH
